# Ggps1, geranylgeranyl diphosphate synthase 1 (Mus musculus)

Lipid-related gene in the LIPID MAPS Proteome Database (LMP000781). Gene ID 14593. UniProt Q3V0T8.

Synonyms: 1810026C22Rik; 9530089B04Rik; AI843169; C79210
Map Location: 13 A1 13 5.29 cM
Similarity: Belongs to the FPP/GGPP synthase family.
GO function: farnesyltranstransferase activity (IEA); geranyltranstransferase activity (IDA)
GO process: isoprenoid biosynthetic process (IEA)
Domains: Isoprenoid synthase domain; Polyprenyl synthetase; Polyprenyl synthetase-related